Category: Type IV RTKs: VEGF (vascular endothelial growth factor) receptor family
Organism: Homo sapiens
Source: scConnect, family

Members (3):
1. FLT1, FLT4, KDR